Organism: Homo sapiens

Receptors in cell-cell communication lists:
- EPHA4 (Ephrin type-A receptor 4): listed by Baccin 2019 (via LIANA), CellCall (via LIANA), CellChatDB (via LIANA), CellChatDB v2, CellPhoneDB (via LIANA), CellPhoneDB v5, CellTalkDB, Cellinker (via LIANA), ConnectomeDB2025, EMBRACE (via LIANA), ICELLNET (via LIANA), ICELLNET v2, LIANA consensus, LRdb, NicheNet v1, NicheNet v2, OmniPath ligrecextra, Pavlicev 2017, Ramilowski 2015, Raredon 2019, connectomeDB2020, iTALK; EPHA signalling; cell-cell contact; Signaling by Ephrin; ligand-receptor; Growth factor: Ephrins; plasma membrane ligand; inferred from the human pair; literature supported; stimulation; Ephrins; PMID 15114347, 24003208, 11114742, 10366629, 22568954, 9267020, 19836338, 33961781, 23331499
- EPHA2 (Ephrin type-A receptor 2): listed by Baccin 2019 (via LIANA), CellCall (via LIANA), CellChatDB (via LIANA), CellChatDB v2, CellPhoneDB (via LIANA), CellPhoneDB v5, CellTalkDB, Cellinker (via LIANA), ConnectomeDB2025, EMBRACE (via LIANA), ICELLNET (via LIANA), ICELLNET v2, LIANA consensus, LRdb, NicheNet v1, NicheNet v2, OmniPath ligrecextra, Pavlicev 2017, Ramilowski 2015, connectomeDB2020, iTALK; EPHA signalling; cell-cell contact; Signaling by Ephrin; ligand-receptor; Growth factor: Ephrins; plasma membrane ligand; literature supported; stimulation; PMID 15114347, 24003208, 11114742, 9330863, 10607706, 8755474, 15777695, 22568954, 34484860, 9576626, 23331499
- EPHA7 (Ephrin type-A receptor 7): listed by Baccin 2019 (via LIANA), CellCall (via LIANA), CellChatDB (via LIANA), CellChatDB v2, CellPhoneDB (via LIANA), CellPhoneDB v5, CellTalkDB, Cellinker (via LIANA), ConnectomeDB2025, EMBRACE (via LIANA), ICELLNET (via LIANA), ICELLNET v2, LIANA consensus, LRdb, NicheNet v1, NicheNet v2, OmniPath ligrecextra, Pavlicev 2017, Ramilowski 2015, connectomeDB2020, iTALK; EPHA signalling; cell-cell contact; Signaling by Ephrin; ligand-receptor; Growth factor: Ephrins; plasma membrane ligand; inferred from the human pair; literature supported; stimulation; PMID 15114347, 24003208, 11114742, 8755474, 22568954, 23331499, 9576626
- EPHA3 (Ephrin type-A receptor 3): listed by Baccin 2019 (via LIANA), CellCall (via LIANA), CellChatDB (via LIANA), CellChatDB v2, CellPhoneDB v5, CellTalkDB, Cellinker (via LIANA), ConnectomeDB2025, EMBRACE (via LIANA), ICELLNET (via LIANA), ICELLNET v2, LIANA consensus, LRdb, NicheNet v1, NicheNet v2, OmniPath ligrecextra, Pavlicev 2017, Ramilowski 2015, connectomeDB2020, iTALK; EPHA signalling; cell-cell contact; Signaling by Ephrin; ligand-receptor; Growth factor: Ephrins; plasma membrane ligand; inferred from the human pair; literature supported; stimulation; PMID 15114347, 24003208, 8755474, 11114742, 22568954, 28589441, 23331499, 9576626, 9195962
- EPHA5 (Ephrin type-A receptor 5): listed by Baccin 2019 (via LIANA), CellCall (via LIANA), CellChatDB (via LIANA), CellChatDB v2, CellPhoneDB (via LIANA), CellPhoneDB v5, CellTalkDB, Cellinker (via LIANA), ConnectomeDB2025, EMBRACE (via LIANA), ICELLNET v2, LIANA consensus, LRdb, NicheNet v1, NicheNet v2, OmniPath ligrecextra, Pavlicev 2017, Ramilowski 2015, connectomeDB2020, iTALK; EPHA signalling; cell-cell contact; Signaling by Ephrin; ligand-receptor; Growth factor: Ephrins; plasma membrane ligand; inferred from the human pair; literature supported; stimulation; PMID 15114347, 24003208, 11114742, 9330863, 10607706, 8755474, 22568954, 23331499, 9576626
- EPHA8 (Ephrin type-A receptor 8): listed by Baccin 2019 (via LIANA), CellCall (via LIANA), CellChatDB (via LIANA), CellChatDB v2, CellPhoneDB (via LIANA), CellPhoneDB v5, CellTalkDB, Cellinker (via LIANA), ConnectomeDB2025, EMBRACE (via LIANA), ICELLNET v2, LIANA consensus, LRdb, NicheNet v1, NicheNet v2, OmniPath ligrecextra, Pavlicev 2017, Ramilowski 2015, connectomeDB2020, iTALK; EPHA signalling; cell-cell contact; Signaling by Ephrin; ligand-receptor; Growth factor: Ephrins; plasma membrane ligand; inferred from the human pair; literature supported; stimulation; PMID 15114347, 24003208, 11114742, 10515610, 22568954, 23331499, 9576626
- EPHA1 (Ephrin type-A receptor 1): listed by CellCall (via LIANA), CellChatDB (via LIANA), CellChatDB v2, CellPhoneDB (via LIANA), CellPhoneDB v5, CellTalkDB, Cellinker (via LIANA), ConnectomeDB2025, EMBRACE (via LIANA), ICELLNET v2, LIANA consensus, LRdb, NicheNet v1, NicheNet v2, OmniPath ligrecextra, Pavlicev 2017, Ramilowski 2015, connectomeDB2020, iTALK; EPHA signalling; cell-cell contact; Signaling by Ephrin; ligand-receptor; Growth factor: Ephrins; plasma membrane ligand; inferred from the human pair; putative; PMID 15114347, 24003208, 11114742, 22568954, 28589441
- EPHA6 (Ephrin type-A receptor 6): listed by Baccin 2019 (via LIANA), CellCall (via LIANA), CellTalkDB, Cellinker (via LIANA), ConnectomeDB2025, EMBRACE (via LIANA), LIANA consensus, LRdb, NicheNet v1, NicheNet v2, OmniPath ligrecextra, Ramilowski 2015, connectomeDB2020, iTALK; plasma membrane ligand; inferred from the human pair; literature supported; stimulation; PMID 11114742, 9330863, 10607706, 22568954, 8755474, 9576626, 23331499
- EPHA10 (Ephrin type-A receptor 10): listed by CellTalkDB, Cellinker (via LIANA), ConnectomeDB2025, LIANA consensus, LRdb, NicheNet v2; PMID 11114742, 15777695, 33436772
- EPHB1 (Ephrin type-B receptor 1): listed by ConnectomeDB2025, NicheNet v1; inferred from the human pair; predicted; PMID 22568954
- EPHB2 (Ephrin type-B receptor 2): listed by ConnectomeDB2025, NicheNet v1; inferred from the human pair; predicted; PMID 22568954
- EPHB3 (Ephrin type-B receptor 3): listed by ConnectomeDB2025, NicheNet v1; inferred from the human pair; predicted; PMID 22568954
- EPHB4 (Ephrin type-B receptor 4): listed by ConnectomeDB2025, NicheNet v1; inferred from the human pair; predicted; PMID 22568954
- EPHB6 (Ephrin type-B receptor 6): listed by ConnectomeDB2025, NicheNet v1; inferred from the human pair; predicted; PMID 22568954
- PDGFRB (Platelet-derived growth factor receptor beta): listed by CellCall (via LIANA), Cellinker (via LIANA)
- TGFBR1 (TGF-beta receptor type-1): listed by NicheNet v1; predicted

Ligand: EFNA4
Protein name: Ephrin-A4